One subsystem of Published model iCR744, a genome-scale metabolic model of an organism that the file does not name: 1 reaction and 1 gene.
The model file names no subsystems; reactions are grouped by the subsystem or pathway that their identifiers have in BiGG, VMH, KEGG or MetaCyc, so a group may be only a fragment of its pathway.

1. methylmalonate-semialdehyde dehydrogenase (malonic semialdehyde), EC 1.2.1, 1.2.1.18, 1.2.1.27
   coa + msa + nad -> accoa + co2 + nadh  (cytoplasm)
   Genes: Rfer_0372

Subsystem: Inositol Metabolism